L-kynurenine:glyoxylate aminotransferase (cyclizing)
KEGG reaction R12692

[Equation]
L-Kynurenine + Glyoxylate <=> 4-Hydroxy-2-quinolinecarboxylic acid + Glycine + H2O

[Compounds]
* H2O (C00001, H2O)
* Glycine (C00037, C2H5NO2)
* Glyoxylate (C00048, C2H2O3)
* L-Kynurenine (C00328, C10H12N2O3)
* 4-Hydroxy-2-quinolinecarboxylic acid (C01717, C10H7NO3)

[Enzymes]
* kynurenine---glyoxylate transaminase (EC 2.6.1.63)

[Comment]
* two-step reaction (see R01957+R03445)
